Organism: Homo sapiens
Source: CollecTRI
Content: signed transcription factor to target gene interactions collected from curated and text-mined resources

Targets with no sign in the literature, counted as activated by default (1):
- NEUROG1 (neurogenin 1): ExTRI, NTNU curated; PMID 22023386

Transcription factor: DMRTA2 (DMRT like family A2)
